HSP90AA1 (heat shock protein 90kDa alpha (cytosolic), class A member 1)
Signalling relations curated in SPIKE. Organism: Homo sapiens.

Member of: HSP90 (family); HSP90-CDC37 (complex); HSP90-FANCC-PKR (complex)
Upstream: ATR regulates (effect not stated) HSP90AA1 by phosphorylation. QIN [Mu 2007, PMID 17478428]
Upstream: STAT3 activates (+) HSP90AA1 by transcription regulation [Lanneau 2008, PMID 18266962]
Upstream: HDAC6 activates (+) HSP90AA1 by deacetylation [Lanneau 2008, PMID 18266962]
Upstream: CEBPB activates (+) HSP90AA1 by transcription regulation [Lanneau 2008, PMID 18266962]
Downstream: HSP90AA1 activates (+) DAPK1 by physical interaction. chaperone [Citri 2006, PMID 16551624]
Downstream: HSP90AA1 activates (+) the regulation of H3 by SMYD2 by mrna stability, acting on SMYD2 [Abu-Farha 2008, PMID 18065756]
Downstream: HSP90AA1 activates (+) AKT1 by physical interaction [Lanneau 2008, PMID 18266962]
Downstream: HSP90AA1 activates (+) RAF1 by physical interaction [Lanneau 2008, PMID 18266962]
Downstream: HSP90AA1 activates (+) MYOD1 by physical interaction [Lanneau 2008, PMID 18266962]
Downstream: HSP90AA1 activates (+) SRC by physical interaction [Lanneau 2008, PMID 18266962]
Downstream: HSP90AA1 activates (+) the regulation of EIF2AK2 by FANCC by physical interaction, acting on FANCC [Lanneau 2008, PMID 18266962]
Downstream: HSP90AA1 activates (+) the regulation of BAX by BCL2 by physical interaction, acting on BCL2 [Lanneau 2008, PMID 18266962]
Interacts with: HSPA8 (IP) [PMID 16189514]; HSP90AA1 (Y2H) [PMID 16169070]; HSP90AA1 (Y2H) [PMID 16169070]; CHUK (Y2H) [PMID 11864612, 14743216, 17145710]; HIF1A (IP) [PMID 16189514, 18538669]; IKBKB (Y2H) [PMID 11864612, 14743216, 17145710]; JUN (Y2H) [PMID 20936779]; ARNT [PMID 11013261]; LCK (IP) [PMID 16888650]; RPS3A (IP) [PMID 16169070]; EPRS1 [PMID 10913161]; MAP3K14 (Y2H) [PMID 14743216, 17145710]; AKT1 (IP) [PMID 16189514]; PRKAA1 (Y2H) [PMID 17145710]; PRKCZ (Y2H) [PMID 20936779]; FKBP6 [PMID 19001379]; FBLN2 (IP) [PMID 16713569]; PRIM1 [PMID 14743216]; MAP3K8 (Y2H) [PMID 17145710]; RELA (Y2H) [PMID 14743216, 17145710]; EXOC5 (IP) [PMID 16713569]; RAF1 (IP) [PMID 16189514]; AR (IP) [PMID 16713569]; RIPK2 (Y2H) [PMID 14743216, 17145710]; QARS1 (IP) [PMID 10913161, 16189514]
Interacts with: MAP4K4 [PMID 14743216]; DICER1 (Y2H) [PMID 17145710]; PPARA (IP) [PMID 16189514]; AHSA1 (Y2H) [PMID 12604615, 17145710]; IKBKG (IP) [PMID 14743216, 16189514]; U2AF2 (IP) [PMID 16713569]; CDC37 (Y2H) [PMID 17145710]; CALM1 (IP) [PMID 16189514]; MPRIP [PMID 14743216]; RPAIN [PMID 14743216]; NUAK2 (Y2H) [PMID 17145710]; RIPK1 (Y2H) [PMID 10744744, 14743216, 17145710]; TRADD (Y2H) [PMID 14743216, 17145710]; ACTB (Y2H) [PMID 17145710]; MARS1 (Y2H) [PMID 10913161]; CROT [PMID 14743216]; FKBP8 (IP) [PMID 17024179]; NDRG1 (Y2H) [PMID 17145710, 17220478]; NOD1 (IP) [PMID 16083881]; TAB1 (Y2H) [PMID 14743216, 17145710]; PAK1 (Y2H) [PMID 20936779]; PDPK1 (IP) [PMID 16189514]; H2AX (IP) [PMID 20000738]; NFKB2 (Y2H) [PMID 14743216, 17145710]; NFKB1 (IP) [PMID 14743216]
Interacts with: NFKBIB (Y2H) [PMID 14743216, 17145710]; NFKBIE (Y2H) [PMID 14743216, 17145710]; TAB2 (Y2H) [PMID 14743216, 17145710]; MAP3K3 (Y2H) [PMID 14743216, 17145710]; MAP3K1 (Y2H) [PMID 14743216, 17145710]; MMP2 (Y2H) [PMID 15146192, 17145710]; SMYD3 (IP) [PMID 16189514]; TBK1 (Y2H) [PMID 14743216, 17145710]; RIPK3 (Y2H) [PMID 14743216, 17145710]; TOMM34 (IP) [PMID 16189514]; YWHAZ [PMID 15161933]; ZAP70 (IP) [PMID 16888650]; LSM1 (IP) [PMID 15231747, 16189514]; SGTA (IP) [PMID 16189514]; FYN (IP) [PMID 16888650]; STAT3 (IP) [PMID 12559950, 16189514]; ST13 (IP) [PMID 16189514]; SRC (IP) [PMID 16189514]; CSNK2A2 (IP) [PMID 16189514]; STUB1 (IP) [PMID 15215316, 16189514, 16275660]; DARS1 (IP) [PMID 10913161, 16189514]; MAP3K7 (Y2H) [PMID 14743216, 17145710]; IKBKE (Y2H) [PMID 14743216, 17145710]; BMAL1 [PMID 9079689]; TNFRSF1A (IP) [PMID 16189514]
Interacts with: GNA12 (IP) [PMID 16189514]; TRAF2 (Y2H) [PMID 14743216, 17145710]; TRAF1 (Y2H) [PMID 14743216, 17145710]; TP53 (IP) [PMID 16713569]; APP (Y2H) [PMID 17145710]; BRMS1 (Y2H) [PMID 17145710]; NR3C1 (IP) [PMID 16189514]; RUNX1T1 (IP) [PMID 16713569]; CK2 (Y2H) [PMID 12396231]; CDH1 (Y2H) [PMID 17145710]